TSPAN33
Organism: Homo sapiens
Protein name: Tetraspanin-33

Receptors in cell-cell communication lists:
1. CLDN11 (Claudin-11): listed by Cellinker (via LIANA), NicheNet v2
2. ADAM10 (Disintegrin and metalloproteinase domain-containing protein 10): listed by NicheNet v2